Relations of Homo sapiens N-Desmethyltamoxifen in Comparative Toxicogenomics Database, through Pathway Commons

N-Desmethyltamoxifen is produced from tamoxifen.
N-Desmethyltamoxifen reacts with N,N-Didesmethyltamoxifen; tamoxifen.